(5R)-Carbapen-2-em-3-carboxylate + L-Cysteine <=> C20817 + CO2
KEGG reaction R10736

Equation
(5R)-Carbapen-2-em-3-carboxylate + L-Cysteine <=> C20817 + CO2

Compounds
CO2 (C00011, CO2)
L-Cysteine (C00097, C3H7NO2S)
(5R)-Carbapen-2-em-3-carboxylate (C06669, C7H7NO3)
C20817 (C20817, C9H14N2O3S)

Comment
unclear reaction
